UDP-N-acetylglucosamine 4,6-dehydratase
KEGG ortholog K15894
Symbol: pseB, fnlA, wbjB
EC: 4.2.1.115

Reactions catalysed:
UDP-N-acetyl-alpha-D-glucosamine <=> UDP-2-acetamido-2,6-dideoxy-beta-L-arabino-hexos-4-ulose + H2O (R09697)

Pathways:
O-Antigen nucleotide sugar biosynthesis (map00541)
Metabolic pathways (map01100)
Biosynthesis of nucleotide sugars (map01250)

Modules:
UDP-L-FucNAc biosynthesis, UDP-GlcNAc => UDP-L-FucNAc (M00923)
CMP-Pse5Ac7Ac biosynthesis, UDP-GlcNAc => CMP-Pse5Ac7Ac (M01007)

Functional classification:
Enzymes > 4. Lyases > 4.2  Carbon-oxygen lyases > 4.2.1  Hydro-lyases > 4.2.1.115  UDP-N-acetylglucosamine 4,6-dehydratase (configuration-inverting)

Cross-references:
COG: COG0451

References:
Liu F and Tanner ME. PseG of pseudaminic acid biosynthesis: a UDP-sugar hydrolase as a masked glycosyltransferase. J Biol Chem 281:20902-9 (2006) doi:10.1074/jbc.M602972200
Morrison JP et al. Mechanistic studies on PseB of pseudaminic acid biosynthesis: a UDP-N-acetylglucosamine 5-inverting 4,6-dehydratase. Bioorg Chem 36:312-20 (2008) doi:10.1016/j.bioorg.2008.08.004
Schoenhofen IC et al. Structural and functional characterization of PseC, an aminotransferase involved in the biosynthesis of pseudaminic acid, an essential flagellar modification in Helicobacter pylori. J Biol Chem 281:8907-16 (2006) doi:10.1074/jbc.M512987200
